MNXR195243: lipid-phosphate phosphatase

Reaction: 1-Arachidoylglycerol 3-phosphate + H2O = 1-Arachidoyl-sn-glycerol + phosphate
Not balanced or not checked.
Compounds:
- 1-Arachidoylglycerol 3-phosphate (MNXM1133089; sabiorkM:32312), C23H47O7P, charge 0, SMILES CCCCCCCCCCCCCCCCCCCC(=O)OCC(O)COP(=O)(O)O
- H2O (WATER; mnx:WATER), H2O, charge 0, SMILES [H]O[H]
- 1-Arachidoyl-sn-glycerol (MNXM1137521; sabiorkM:32311)
- phosphate (MNXM9; chebi:43474), HO4P, charge -2, SMILES [H]OP(=O)([O-])[O-]
EC numbers: 3.1.3.76 (lipid-phosphate phosphatase)

The same reaction in each source database:
- SABIO-RK 15872: H2O + 1-Arachidoylglycerol 3-phosphate = Phosphate + 1-Arachidoyl-sn-glycerol
